N4bp2 (MGI:MGI:2684414)
GO-CAM causal activity model. Organism: Mus musculus.

Annotated activities:
- N4bp2 has ATP binding [GO_REF:0000008]
- N4bp2 has ATP-dependent polydeoxyribonucleotide 5'-hydroxyl-kinase activity [GO_REF:0000008]
- N4bp2 has endonuclease activity [GO_REF:0000008]
- N4bp2 has protein binding; input Nedd4 [PMID 11717310]
Other statements:
- N4bp2 (located in cytosol) [PMID 11717310]